One subsystem of Published model iJS747, a genome-scale metabolic model of Geobacter sulfurreducens PCA: 1 reaction and 1 gene.
The model file names no subsystems; reactions are grouped by the subsystem or pathway that their identifiers have in BiGG, VMH, KEGG or MetaCyc, so a group may be only a fragment of its pathway.

reaction | equation | compartment | EC | gene rule | PMID
6-pyruvoyltetrahydropterin synthase | ahdt -> 6pthp + pppi | cytoplasm | 4.2.3.12 | GSU1720 | -

Subsystem: Tetrahydrobiopterin